Compound: Asebotoxin II
KEGG compound C09063

Properties:
Formula: C23H36O6
Exact mass: 408.2512
Mol weight: 408.5283

Classification:
Lipids > PR  Prenol lipids > PR01 Isoprenoids > PR0104 C20 isoprenoids (diterpenes) > PR010418 Leucothol and grayanotoxane diterpenoids
Phytochemical compounds > Terpenoids > Diterpenoids (C20) > Grayanoids
Natural toxins > Phytotoxins > Terpenoids > Diterpenoids

Cross-references:
CAS: 23984-18-1
PubChem: 11255
ChEBI: 2872
KNApSAcK: C00003404
3DMET: B02653
NIKKAJI: J16.740A
